One lipid class (a kind of Isogloboside i-Forssman), from SwissLipids.
SMILES: O([C@@H]1[C@H](O[C@@H](OC[C@@H]([C@@H]([C@@H](CCCCCCCCCCCCCC)O)O)NC(=O)*)[C@@H]([C@H]1O)O)CO)[C@@H]2O[C@@H]([C@@H]([C@@H]([C@H]2O)O[C@H]3O[C@@H]([C@@H]([C@@H]([C@H]3O)O[C@H]4[C@@H]([C@H]([C@H]([C@@H](CO)O4)O)O[C@@H]5[C@@H]([C@H]([C@H]([C@@H](CO)O5)O)O)NC(C)=O)NC(C)=O)O)CO)O)CO

The entry described above is Isogloboside i-Forssman (t18:0).